triacetylfusarinine C/hydroxyferricrocin biosynthetic gene cluster (FunBGCs FBGC00372)

Organism: Aspergillus fumigatus Af293
Core enzymes: none

Genes, in cluster order
- sidA (AFUA_2G07680; XP_755103.1; 501 aa, +): L-ornithine N(5)-monooxygenase SidA. EC 1.13.12.-

References: PMID 15504822, doi:10.1084/jem.20041242